Glycerophospholipid metabolism in Wolbachia sp. subsp. Brugia malayi (strain TRS)

Class: Membrane lipid metabolism

Member: Glycerol-3-phosphate dehydrogenase [NAD(P)+], gene gpsA (Wbm0597), UniProt Q5GS39, EC 1.1.1.94
  dihydroxyacetone phosphate + NADH + H(+) => sn-glycerol 3-phosphate + NAD(+) [RHEA:11092]
  dihydroxyacetone phosphate + NADPH + H(+) => sn-glycerol 3-phosphate + NADP(+) [RHEA:11096]
  Location: Cytoplasm
  Function: Catalyzes the reduction of the glycolytic intermediate dihydroxyacetone phosphate (DHAP) to sn-glycerol 3-phosphate (G3P), the key precursor for phospholipid synthesis.
  Evidence for the pathway: by sequence model
